Text mining of the figure suggests these Homo sapiens genes: MYD88, TLR7, TLR8, TLR9, IRAK4, IRF7, TLR3, TBK1, IRF3, CGAS

Caption: Binding to double-stranded DNA induces dimerization of cyclic GMP–AMP synthase (cGAS), which, in turn, leads to the synthesis of the second messenger 2′,3′-cyclic GMP–AMP (cGAMP). cGAMP binds with high affinity to stimulator of interferon genes (STING) leading to STING oligomerization and exit from the endoplasmic reticulum (ER); coatomer protein (COP) complexes facilitate the transport of STING. In the ER–Golgi intermediate compartment (ERGIC), STING recruits serine/threonine-protein kinase TBK1. The transcription factor interferon regulatory factor 3 (IRF3), which is a key TBK1 substrate, enters the nucleus following phosphorylation and promotes the transcription of IFNβ. Oligomerization of STING also enables activation of the inhibitor of nuclear factor-κB (NF-κB) kinase (IKK) complex, which promotes activation of the NF-κB transcription factor. NF-κB translocates to the nucleus where it promotes transcription of inflammatory cytokines tumour necrosis factor (TNF), IL-6 and IL-1β. By contrast, endosomal Toll-like receptors (TLRs) use the MyD88 or TRIF to generate platforms for downstream signal transduction. The DNA sensor TLR9 and the single-stranded RNA sensors, TLRs 7 and 8, activate IRF5 and IRF7 via Myd88 and IL-1 receptor-associated kinase 4 (IRAK4), which results in the synthesis of IFNα. The double-stranded RNA sensor TLR3, engages the TRIF platform, which leads to the activation of TBK1 and IKK, leading to IFNβ transcription. In non-classical pathway activation (dashed arrows), activated STING molecules on the ERGIC can bind to microtubule-associated protein 1 light chain 3 (MAP1LC3; also known as LC3) on the phagophore, which leads to STING degradation through autophagy. Moreover, STING activation in the ER might lead to PKR-like ER kinase (PERK) activation and subsequent cell senescence or fibrosis.
Paper: Role of the cGAS–STING pathway in systemic and organ-specific diseases. Sladjana Skopelja-Gardner, et al. Nat Rev Nephrol. 2022 Jun 22 ;18(9):558-572. PMC9214686, F2
Pathway figure: Signalling pathways downstream of cGAS and of endosomal TLRs
